HLA-A
Organism: Homo sapiens
Protein name: HLA class I histocompatibility antigen, A alpha chain

Receptors in cell-cell communication lists:
1. KIR3DL1 (Killer cell immunoglobulin-like receptor 3DL1): listed by CellChatDB (via LIANA), CellChatDB v2, CellPhoneDB (via LIANA), CellPhoneDB v5, CellTalkDB, Cellinker (via LIANA), ConnectomeDB2025, ICELLNET v2, LIANA consensus, LRdb, NicheNet v2, OmniPath ligrecextra, Ramilowski 2015, connectomeDB2020, iTALK; MHC-I signalling; cell-cell contact; Signaling by HLA; ligand-receptor; Checkpoint: KIR; plasma membrane ligand; literature supported; stimulation; PMID 28484462, 25480565, 17182537, 33441440, 27649529, 31210416
2. KIR3DL2 (Killer cell immunoglobulin-like receptor 3DL2): listed by CellTalkDB, Cellinker (via LIANA), ConnectomeDB2025, ICELLNET (via LIANA), ICELLNET v2, LIANA consensus, LRdb, NicheNet v1, NicheNet v2, OmniPath ligrecextra, Ramilowski 2015, connectomeDB2020, iTALK; Checkpoint: KIR; plasma membrane ligand; literature supported; stimulation; PMID 25480565, 15719024, 8617928, 8760804, 24018270, 25033772
3. LILRB1 (Leukocyte immunoglobulin-like receptor subfamily B member 1): listed by CellTalkDB, Cellinker (via LIANA), ConnectomeDB2025, ICELLNET (via LIANA), ICELLNET v2, LIANA consensus, LRdb, NicheNet v2, OmniPath ligrecextra, Ramilowski 2015, connectomeDB2020, iTALK; HLA recognition; plasma membrane ligand; literature supported; PMID 9285411, 9382880, 12897781, 12853576, 21270408, 27649529, 19124746, 28903331, 30365927, 16189514, 24018270
4. LILRB2 (Leukocyte immunoglobulin-like receptor subfamily B member 2): listed by CellTalkDB, Cellinker (via LIANA), ConnectomeDB2025, LIANA consensus, LRdb, NicheNet v2, OmniPath ligrecextra, Ramilowski 2015, connectomeDB2020, iTALK; plasma membrane ligand; literature supported; PMID 12853576, 9531263, 21270408, 21559424, 27649529, 19124746, 24018270
5. APLP2 (Amyloid beta precursor like protein 2): listed by CellTalkDB, Cellinker (via LIANA), LIANA consensus, LRdb, NicheNet v2, OmniPath ligrecextra, Ramilowski 2015, connectomeDB2020, iTALK; plasma membrane ligand; literature supported; PMID 19184004
6. ERBB2 (Receptor tyrosine-protein kinase erbB-2): listed by Baccin 2019 (via LIANA), CellTalkDB, LIANA consensus, LRdb, NicheNet v2, OmniPath ligrecextra, Ramilowski 2015, connectomeDB2020, iTALK; plasma membrane ligand; literature supported; PMID 10593938
7. CD8A (T-cell surface glycoprotein CD8 alpha chain): listed by CellChatDB (via LIANA), CellChatDB v2, ConnectomeDB2025, LIANA consensus, NicheNet v1, NicheNet v2, OmniPath ligrecextra; MHC-I signalling; cell-cell contact; KEGG: hsa04514; stimulation; PMID 10809759, 21645925, 9177355
8. KIR2DL1 (Killer cell immunoglobulin-like receptor 2DL1): listed by CellTalkDB, LIANA consensus, LRdb, OmniPath ligrecextra, Ramilowski 2015, iTALK; putative; stimulation; PMID 22772445
9. KIR2DL3 (Killer cell immunoglobulin-like receptor 2DL3): listed by CellTalkDB, LIANA consensus, LRdb, OmniPath ligrecextra, Ramilowski 2015, iTALK; putative; stimulation; PMID 22772445
10. CD3D (T-cell surface glycoprotein CD3 delta chain): listed by CellTalkDB, LRdb, OmniPath ligrecextra, Ramilowski 2015, iTALK; putative; PMID 32196115
11. CD3G (T-cell surface glycoprotein CD3 gamma chain): listed by CellTalkDB, LRdb, OmniPath ligrecextra, Ramilowski 2015, iTALK; putative; PMID 32196115
12. CD8B (T-cell surface glycoprotein CD8 beta chain): listed by CellChatDB (via LIANA), CellChatDB v2, LIANA consensus, OmniPath ligrecextra; MHC-I signalling; cell-cell contact; KEGG: hsa04514
13. CD8B2 (T-cell surface glycoprotein CD8 beta-2 chain): listed by CellChatDB (via LIANA), CellChatDB v2, LIANA consensus, OmniPath ligrecextra; MHC-I signalling; cell-cell contact; KEGG: hsa04514
14. KIR2DS4 (Killer cell immunoglobulin-like receptor 2DS4): listed by Cellinker (via LIANA), ConnectomeDB2025, ICELLNET v2; HLA recognition: KIR; PMID 19858347
15. KIR2DS2 (Killer cell immunoglobulin-like receptor 2DS2): listed by ConnectomeDB2025, ICELLNET v2; HLA recognition: KIR; PMID 24550293
16. KLRD1 (Natural killer cells antigen CD94): listed by Baccin 2019 (via LIANA), NicheNet v2
17. LILRA1 (Leukocyte immunoglobulin-like receptor subfamily A member 1): listed by CellTalkDB, LIANA consensus; PMID 21559424
18. BMPR1A (Bone morphogenetic protein receptor type-1A): listed by NicheNet v1; predicted
19. EGFR (Epidermal growth factor receptor): listed by NicheNet v1; predicted
20. ERBB3 (Receptor tyrosine-protein kinase erbB-3): listed by NicheNet v1; predicted
21. IL20RB (Interleukin-20 receptor subunit beta): listed by NicheNet v1; predicted
22. KIR2DL2 (Killer cell immunoglobulin-like receptor 2DL2): listed by Cellinker (via LIANA)
23. NTRK1 (High affinity nerve growth factor receptor): listed by NicheNet v1; predicted
24. PTCH1 (Protein patched homolog 1): listed by NicheNet v1; predicted